A KEGG ortholog group

Functional classification
- KEGG Orthology (KO) > Brite Hierarchies > Protein families: genetic information processing > Transfer RNA biogenesis
- Enzymes > 2. Transferases > 2.3  Acyltransferases > 2.3.1  Transferring groups other than aminoacyl groups > 2.3.1.234  N6-L-threonylcarbamoyladenine synthase
- Transfer RNA biogenesis > Prokaryotic type > tRNA modification factors > Other tRNA modification factors

The ortholog described above: tRNA N6-adenosine threonylcarbamoyltransferase
KEGG ortholog K25706
Symbol: tsaD
EC: 2.3.1.234

Genes in model organisms
- Escherichia coli K-12 MG1655: tsaD
- Bacillus subtilis subsp. subtilis 168: gcp
- Mycobacterium tuberculosis H37Rv: gcp
- Pseudomonas aeruginosa PAO1: gcp
- Synechocystis sp. PCC 6803: gcp

Cross-references
- COG: COG0533
- GO: 0061711

References
- Deutsch C et al. Biosynthesis of threonylcarbamoyl adenosine (t6A), a universal tRNA nucleoside. J Biol Chem 287:13666-73 (2012) doi:10.1074/jbc.M112.344028
